MNXR103020: Phospholipase A2 (18:1(9Z)/18:1(9Z))

Reaction: (9Z)-octadecenoate + 1-Acyl-sn-glycero-3-phosphoethanolamine (18:1(9Z)) = Phosphatidylethanolamine (18:1(9Z)/18:1(9Z)) + H2O
Not balanced or not checked.
Compounds:
- (9Z)-octadecenoate (MNXM1364393; chebi:30823), C18H33O2, charge -1, SMILES CCCCCCCC/C=C\CCCCCCCC(=O)[O-]
- 1-Acyl-sn-glycero-3-phosphoethanolamine (18:1(9Z)) (MNXM145880; biggM:1agpe1819Z)
- Phosphatidylethanolamine (18:1(9Z)/18:1(9Z)) (MNXM737426; biggM:pe1819Z1819Z)
- H2O (WATER; mnx:WATER), H2O, charge 0, SMILES [H]O[H]

The same reaction in each source database:
- BiGG PLPSA21819Z1819Z (Phospholipase A2 (18:1(9Z)/18:1(9Z))): H+ + 1-Acyl-sn-glycero-3-phosphoethanolamine (18:1(9Z)) + Octadecenoate (18:1(9Z)) = H2O H2O + Phosphatidylethanolamine (18:1(9Z)/18:1(9Z))
